Relations of Homo sapiens ZNF880 in Comparative Toxicogenomics Database, through Pathway Commons
Pathway Commons computed the links between genes from records about chemicals. Many just mean that two genes share a chemical or a treatment in the cited papers.

ZNF880 has its expression controlled by NOG [PMID 27188386].
ZNF880 is affected by 17beta-estradiol [PMID 31614463]; Lactic Acid [PMID 30851411]; aldehyde [PMID 25014914]; benzo[a]pyrene [PMID 27901495]; butanal [PMID 26079696]; cadmium atom [PMID 35301059]; dorsomorphin [PMID 27188386]; methylmercury chloride [PMID 28001369]; pentanal [PMID 26079696]; phenylmercury acetate [PMID 26272509, 27188386]; propanal [PMID 26079696]; sunitinib [PMID 31533062]; valproic acid [PMID 23179753, 25979313].